SGC(A2-B3) (Soluble guanylyl cyclase (alpha 2 - beta 3) NO receptor)
Signalling relations curated in SPIKE. Organism: Homo sapiens.
NO recepto

Complex with members: GUCY1A2, GUCY1B1
Upstream: NO activates (+) SGC(A2-B3) by physical interaction, acting on GUCY1A2 [Roy 2006, PMID 16882726]
Downstream: SGC(A2-B3) activates (+) cGMP [Zabel 1998, PMID 9742212]